Noc3l: innate immunity interactions
Curated in InnateDB. Organism: Mus musculus.

- Eed physically associates with Noc3l (physical association). coimmunoprecipitation, stem cell, embryo, PMID 24457600